KEGG pathway: Biosynthesis of secondary metabolites (part 1 of 8)

1725 reactions in ModelSEED biochemistry, ordered through shared intermediates.

1. rxn00006 | hydrogen-peroxide:hydrogen-peroxide oxidoreductase | 2 H2O2 => 2 H2O + O2 | EC 1.11.1.21, 1.11.1.6; dG'0 -45.4 +/- 0.0 kcal/mol (Group contribution)
2. rxn00011 | pyruvate:thiamin diphosphate acetaldehydetransferase (decarboxylating) | CO2 + 2-Hydroxyethyl-ThPP <=> Pyruvate + TPP + H+ | EC 1.2.4.1, 2.2.1.6, 4.1.1.1
3. rxn00016 | chitobiose N-acetylglucosaminohydrolase | H2O + Chitobiose => 2 N-Acetyl-D-glucosamine | EC 3.2.1.52
4. rxn00024 | 1,2-Benzenediol:oxygen oxidoreductase | O2 + 2 L-Tyrosine => 2 L-Dopa | EC 1.10.3.1
5. rxn00029 | 5-aminolevulinate hydro-lyase (adding 5-aminolevulinate and cyclizing; porphobilinogen-forming) | 2 5-Aminolevulinate => 2 H2O + H+ + Porphobilinogen | EC 4.2.1.24
6. rxn00097 | ATP:AMP phosphotransferase | ATP + AMP <=> 2 ADP | EC 2.7.4.3; dG'0 -0.4 +/- 0.3 kcal/mol (openTECR)
7. rxn00128 | S-adenosyl-L-methionine methylthioadenosine-lyase (1-aminocyclopropane-1-carboxylate-forming) | S-Adenosyl-L-methionine <=> H+ + 5-Methylthioadenosine + 1-Aminocyclopropane-1-carboxylate | EC 4.4.1.14
8. rxn00130 | AMP aminohydrolase | H2O + AMP + H+ => NH3 + IMP | EC 3.5.4.17, 3.5.4.6; dG'0 -6.6 +/- 0.5 kcal/mol (eQuilibrator)
9. rxn00211 | UDP-glucose:NAD+ 6-oxidoreductase | H2O + 2 NAD + UDP-glucose <=> 2 NADH + 3 H+ + UDPglucuronate | EC 1.1.1.22; dG'0 -2.5 +/- 0.7 kcal/mol (eQuilibrator)
10. rxn00214 | UDP-glucose 4-epimerase | UDP-glucose <=> UDP-galactose | EC 5.1.3.2; dG'0 -0.7 +/- 0.0 kcal/mol (openTECR)
11. rxn00215 | UDP-glucose 4,6-hydro-lyase (UDP-4-dehydro-6-deoxy-D-glucose-forming) | UDP-glucose => H2O + UDP-4-oxo-6-deoxy-D-glucose | EC 4.2.1.76; dG'0 -12.6 +/- 0.6 kcal/mol (eQuilibrator)
12. rxn00248 | (S)-malate:NAD+ oxidoreductase | NAD + L-Malate <=> NADH + Oxaloacetate + H+ | EC 1.1.1.299, 1.1.1.37; dG'0 5.6 +/- 1.1 kcal/mol (openTECR)
13. rxn00256 | acetyl-CoA:oxaloacetate C-acetyltransferase (thioester-hydrolysing) | CoA + H+ + Citrate <=> H2O + Acetyl-CoA + Oxaloacetate | EC 2.3.3.1, 2.3.3.16, 2.3.3.3, 4.1.3.7; dG'0 8.6 +/- 0.5 kcal/mol (openTECR)
14. rxn00257 | acetyl-CoA:oxaloacetate C-acetyltransferase [(pro-S)-carboxymethyl-forming, ADP-phosphorylating] | ATP + CoA + Citrate <=> ADP + Phosphate + Acetyl-CoA + Oxaloacetate | EC 2.3.3.8; dG'0 -0.1 +/- 0.0 kcal/mol (openTECR)
15. rxn00285 | Succinate:CoA ligase (ADP-forming) | ATP + CoA + Succinate <=> ADP + Phosphate + Succinyl-CoA | EC 6.2.1.5; dG'0 0.8 +/- 0.0 kcal/mol (openTECR)
16. rxn00306 | Succinate:CoA ligase (GDP-forming) | CoA + Succinate + GTP <=> Phosphate + GDP + Succinyl-CoA | EC 6.2.1.4; dG'0 0.2 +/- 0.2 kcal/mol (openTECR)
17. rxn00459 | 2-phospho-D-glycerate hydro-lyase (phosphoenolpyruvate-forming) | 2-Phospho-D-glycerate <=> H2O + Phosphoenolpyruvate | EC 4.2.1.11; dG'0 -0.8 +/- 0.3 kcal/mol (openTECR)
18. rxn00462 | phosphoenolpyruvate 2,3-phosphonomutase | 3-Phosphonopyruvate => Phosphoenolpyruvate + H+ | EC 5.4.2.9; dG'0 -4.2 +/- 0.0 kcal/mol (openTECR)
19. rxn00469 | N2-Acetyl-L-ornithine amidohydrolase | H2O + N-Acetylornithine <=> Acetate + Ornithine | EC 3.5.1.14, 3.5.1.16
20. rxn00487 | L-phenylalanine:NAD+ oxidoreductase (deaminating) | H2O + NAD + L-Phenylalanine <=> NADH + NH3 + H+ + Phenylpyruvate | EC 1.4.1.20; dG'0 10.0 +/- 0.6 kcal/mol (eQuilibrator)
21. rxn00495 | L-phenylalanine ammonia-lyase (trans-cinnamate-forming) | L-Phenylalanine <=> NH3 + (E)-Cinnamate | EC 4.3.1.24, 4.3.1.25, 4.3.1.5; dG'0 -1.0 +/- 0.2 kcal/mol (openTECR)
22. rxn00499 | (S)-Lactate:NAD+ oxidoreductase | NAD + L-Lactate <=> NADH + Pyruvate + H+ | EC 1.1.1.27; dG'0 4.8 +/- 1.3 kcal/mol (openTECR)
23. rxn00505 | Isocitrate:NAD+ oxidoreductase (decarboxylating) | NAD + Isocitrate <=> NADH + CO2 + 2-Oxoglutarate | EC 1.1.1.286, 1.1.1.41
24. rxn00510 | N6-(L-1,3-Dicarboxypropyl)-L-lysine:NAD+ oxidoreductase (L-lysine-forming) | H2O + NAD + Saccharopine <=> NADH + 2-Oxoglutarate + L-Lysine + H+ | EC 1.5.1.7; dG'0 8.7 +/- 0.0 kcal/mol (openTECR)
25. rxn00511 | N6-(L-1,3-Dicarboxypropyl)-L-lysine:NADP+ oxidoreductase (L-lysine-forming) | H2O + NADP + Saccharopine <=> NADPH + 2-Oxoglutarate + L-Lysine + H+ | EC 1.5.1.8; dG'0 8.9 +/- 2.1 kcal/mol (dGPredictor)
26. rxn00520 | Succinate:CoA ligase (IDP-forming) | CoA + Succinate + ITP <=> Phosphate + Succinyl-CoA + IDP | EC 6.2.1.4; dG'0 -0.0 +/- 1.5 kcal/mol (dGPredictor)
27. rxn00523 | L-tyrosine,NADPH:oxygen oxidoreductase (N-hydroxylating) | NADPH + O2 + L-Tyrosine => H2O + NADP + N-Hydroxy-L-tyrosine | EC 1.14.13.41
28. rxn00524 | L-Tyrosine:oxygen oxidoreductase | O2 + 2 H+ + L-Tyrosine => H2O + L-Dopa | EC 1.14.18.1
29. rxn00529 | L-tyrosine carboxy-lyase (tyramine-forming) | H+ + L-Tyrosine => CO2 + Tyramine | EC 4.1.1.25, 4.1.1.28
30. rxn00530 | L-tyrosine ammonia-lyase (trans-p-hydroxycinnamate-forming) | L-Tyrosine => NH3 + 4-Coumarate | EC 4.3.1.23, 4.3.1.25
31. rxn00536 | Ethanol:NADP+ oxidoreductase | NADP + Ethanol <=> NADPH + H+ + Acetaldehyde | EC 1.1.1.2, 1.1.1.71; dG'0 4.1 +/- 1.5 kcal/mol (dGPredictor)
32. rxn00541 | L-threonine acetaldehyde-lyase (glycine-forming) | L-Threonine <=> Glycine + Acetaldehyde | EC 4.1.2.5; dG'0 2.5 +/- 0.0 kcal/mol (openTECR)
33. rxn00543 | ethanol:NAD+ oxidoreductase | NAD + Ethanol <=> NADH + H+ + Acetaldehyde | EC 1.1.1.1, 1.1.1.71; dG'0 4.6 +/- 2.1 kcal/mol (openTECR)
34. rxn00737 | L-threonine ammonia-lyase (2-oxobutanoate-forming) | L-Threonine => NH3 + 2-Oxobutyrate | EC 4.3.1.19; dG'0 -5.7 +/- 1.0 kcal/mol (Group contribution)
35. rxn00799 | (S)-malate hydro-lyase (fumarate-forming) | L-Malate <=> H2O + Fumarate | EC 4.2.1.2; dG'0 0.9 +/- 0.1 kcal/mol (openTECR)
36. rxn00804 | L-leucine:NAD+ oxidoreductase (deaminating) | H2O + NAD + L-Leucine <=> NADH + NH3 + H+ + 4MOP | EC 1.4.1.9; dG'0 2.7 +/- 0.0 kcal/mol (openTECR)
37. rxn00808 | ATP:D-galactose 1-phosphotransferase | ATP + Galactose <=> ADP + H+ + D-Galactose 1-phosphate | EC 2.7.1.6; dG'0 -1.9 +/- 0.0 kcal/mol (openTECR)
38. rxn00902 | acetyl-CoA:3-methyl-2-oxobutanoate C-acetyltransferase (thioester-hydrolysing, carboxymethyl-forming) | CoA + H+ + 2-Isopropylmalate <=> H2O + Acetyl-CoA + 3-Methyl-2-oxobutanoate | EC 2.3.3.13, 4.1.3.12; dG'0 8.1 +/- 0.4 kcal/mol (eQuilibrator)
39. rxn00974 | citrate hydro-lyase (cis-aconitate-forming) | Citrate <=> H2O + cis-Aconitate | EC 4.2.1.3, 4.2.1.4; dG'0 1.8 +/- 0.1 kcal/mol (openTECR)
40. rxn01011 | D-Glycerate:NAD+ 2-oxidoreductase | NAD + Glycerate <=> NADH + H+ + Hydroxypyruvate | EC 1.1.1.26, 1.1.1.29, 1.1.1.81; dG'0 7.2 +/- 1.2 kcal/mol (openTECR)
41. rxn01045 | L-Valine:NAD+ oxidoreductase(deaminating) | H2O + NAD + L-Valine <=> NADH + NH3 + H+ + 3-Methyl-2-oxobutanoate | EC 1.4.1.-, 1.4.1.23, 1.4.1.9
42. rxn01062 | Cholesterol:NADP+ delta7-oxidoreductase | NADP + Cholesterol <=> NADPH + H+ + Provitamin D3 | EC 1.3.1.21
43. rxn01102 | ATP:(R)-glycerate 3-phosphotransferase | ATP + Glycerate <=> ADP + H+ + 3-Phosphoglycerate | EC 2.7.1.31; dG'0 -2.8 +/- 0.2 kcal/mol (eQuilibrator)
44. rxn01106 | 2-Phospho-D-glycerate 2,3-phosphomutase | 2-Phospho-D-glycerate <=> 3-Phosphoglycerate | EC 5.4.2.1, 5.4.2.11, 5.4.2.12; dG'0 -1.4 +/- 0.2 kcal/mol (openTECR)
45. rxn01301 | L-Homoserine:NAD+ oxidoreductase | NAD + L-Homoserine <=> NADH + H+ + L-Aspartate4-semialdehyde | EC 1.1.1.3; dG'0 2.8 +/- 0.0 kcal/mol (openTECR)
46. rxn01302 | L-homoserine:NADP+ oxidoreductase | NADP + L-Homoserine <=> NADPH + H+ + L-Aspartate4-semialdehyde | EC 1.1.1.3; dG'0 3.6 +/- 1.1 kcal/mol (openTECR)
47. rxn01329 | D-mannose 6-phosphate 1,6-phosphomutase | D-mannose-6-phosphate <=> D-Mannose1-phosphate | EC 5.4.2.8; dG'0 1.3 +/- 0.9 kcal/mol (openTECR)
48. rxn01387 | Isocitrate:NADP+ oxidoreductase | NADP + Isocitrate <=> NADPH + H+ + Oxalosuccinate | EC 1.1.1.42; dG'0 6.4 +/- 0.7 kcal/mol (eQuilibrator)
49. rxn01388 | isocitrate hydro-lyase (cis-aconitate-forming) | Isocitrate <=> H2O + cis-Aconitate | EC 4.2.1.3; dG'0 0.4 +/- 0.1 kcal/mol (openTECR)
50. rxn01500 | (R)-Mevalonate:NAD+ oxidoreductase (CoA-acetylating) | 2 NAD + CoA + Mevalonic acid <=> 2 NADH + 2 H+ + HMG-CoA | EC 1.1.1.88; dG'0 3.8 +/- 0.6 kcal/mol (eQuilibrator)
51. rxn01501 | (R)-Mevalonate:NADP+ oxidoreductase (CoA acylating) | 2 NADP + CoA + Mevalonic acid <=> 2 NADPH + 2 H+ + HMG-CoA | EC 1.1.1.34; dG'0 3.8 +/- 0.6 kcal/mol (eQuilibrator)
52. rxn01566 | (-)-menthol:NADP+ oxidoreductase | NADP + L-Menthol <=> NADPH + H+ + l-Menthone | EC 1.1.1.207; dG'0 2.2 +/- 0.4 kcal/mol (eQuilibrator)
53. rxn01573 | L-Isoleucine:NAD+ oxidoreductase(deaminating) | H2O + NAD + L-Isoleucine <=> NADH + NH3 + H+ + 3MOP | EC 1.4.1.9
54. rxn01596 | Streptomycin-6-phosphate phosphohydrolase | H2O + Streptomycin 6-phosphate => Phosphate + Streptomycin | EC 3.1.3.39; dG'0 -7.3 +/- 0.4 kcal/mol (eQuilibrator)
55. rxn01607 | ATP:(R)-mevalonate 5-phosphotransferase | ATP + Mevalonic acid <=> ADP + H+ + 5-phosphomevalonate | EC 2.7.1.36; dG'0 -2.5 +/- 0.5 kcal/mol (eQuilibrator)
56. rxn01629 | (S)-4-Amino-5-oxopentanoate 4,5-aminomutase | 5-Aminolevulinate <=> L-Glutamate1-semialdehyde | EC 5.4.3.8; dG'0 1.6 +/- 0.2 kcal/mol (eQuilibrator)
57. rxn01662 | N6-(L-1,3-Dicarboxypropyl)-L-lysine:NAD+ oxidoreductase | H2O + NAD + Saccharopine <=> NADH + L-Glutamate + H+ + Allysine | EC 1.5.1.9
58. rxn01663 | N6-(L-1,3-Dicarboxypropyl)-L-lysine:NADP+ oxidoreductase | H2O + NADP + Saccharopine <=> NADPH + L-Glutamate + H+ + Allysine | EC 1.5.1.10
59. rxn01664 | (S)-2-Amino-6-oxohexanoate hydro-lyase (spontaneous) | H2O + H+ + delta1-Piperideine-6-L-carboxylate <=> Allysine | EC 1.4.1.18
60. rxn01815 | cinnamaldehyde:NADP+ oxidoreductase (CoA-cinnamoylating) | NADP + CoA + Cinnamaldehyde <=> NADPH + H+ + Cinnamoyl-CoA | EC 1.2.1.44; dG'0 -1.6 +/- 0.4 kcal/mol (eQuilibrator)
61. rxn01850 | (+)-neomenthol:NADP+ oxidoreductase | NADP + (+)-Neomenthol <=> NADPH + H+ + l-Menthone | EC 1.1.1.208; dG'0 2.2 +/- 0.4 kcal/mol (eQuilibrator)
62. rxn01972 | N6-Acetyl-LL-2,6-diaminoheptanedioate amidohydrolase | H2O + N-acetyl-LL-2,6-diaminopimelate <=> Acetate + LL-2,6-Diaminopimelate | EC 3.5.1.47; dG'0 -2.6 +/- 0.7 kcal/mol (eQuilibrator)
63. rxn02003 | dTDP-6-deoxy-L-mannose:NADP+ 4-oxidoreductase | NADP + dTDP-rhamnose <=> NADPH + H+ + dTDP-4-oxo-L-rhamnose | EC 1.1.1.133; dG'0 2.2 +/- 0.4 kcal/mol (eQuilibrator)
64. rxn02056 | S-Adenosyl-L-methionine:uroporphyrin-III C-methyltransferase | 2 H+ + Siroheme <=> Sirohydrochlorin + Fe+2 | EC 4.99.1.4
65. rxn02160 | L-Histidinol-phosphate phosphohydrolase | H2O + H+ + L-histidinol-phosphate => Phosphate + L-Histidinol | EC 3.1.3.15
66. rxn02198 | acetyl-CoA:deacetylcephalosporin-C O-acetyltransferase | CoA + Cephalosporin C <=> Acetyl-CoA + Deacetylcephalosporin C | EC 2.3.1.175; dG'0 -0.1 +/- 0.6 kcal/mol (eQuilibrator)
67. rxn02238 | cis-3,4-leucopelargonidin:NADP+ 4-oxidoreductase | NADP + cis-3,4-Leucopelargonidin <=> NADPH + H+ + Aromadendrin | EC 1.1.1.219; dG'0 2.0 +/- 0.4 kcal/mol (eQuilibrator)
68. rxn02251 | D-Ribulose 1,5-bisphosphate oxygenase | O2 + D-Ribulose 1,5-bisphosphate => 2 H+ + 3-Phosphoglycerate + 2-Phosphoglycolate | EC 4.1.1.-, 4.1.1.39
69. rxn02342 | R03270 | Lipoamide + 2-Hydroxyethyl-ThPP <=> TPP + S-Acetyldihydrolipoamide | EC 1.2.4.1; dG'0 0.4 +/- 0.5 kcal/mol (eQuilibrator)
70. rxn02432 | CDP-4-dehydro-3,6-dideoxy-D-glucose:NAD+ 3-oxydoreductase | H2O + NAD + CDP-4-dehydro-3,6-dideoxy-D-glucose <=> NADH + H+ + CDP-4-dehydro-6-deoxy-D-glucose | EC 1.17.1.1
71. rxn02433 | CDP-4-dehydro-3,6-dideoxy-D-glucose:NADP+ 3-oxydoreductase | H2O + NADP + CDP-4-dehydro-3,6-dideoxy-D-glucose <=> NADPH + H+ + CDP-4-dehydro-6-deoxy-D-glucose | EC 1.17.1.1
72. rxn02496 | 3-(4-methylpent-3-en-1-yl)-pent-2-enedioyl-CoA hydro-lyase | 3-Hydroxy-3-(4-methylpent-3-en-1-yl)glutaryl-CoA <=> H2O + Isohexenyl-glutaconyl-CoA | EC 4.2.1.57; dG'0 1.6 +/- 0.5 kcal/mol (eQuilibrator)
73. rxn02542 | Atropine acylhydrolase | H2O + Atropine => H+ + Tropine + Tropate | EC 3.1.1.10; dG'0 -7.2 +/- 0.6 kcal/mol (eQuilibrator)
74. rxn02589 | UDPglucose:2-hydroxy-2-methylpropanenitrile beta-D-glucosyltransferase | UDP + H+ + Linamarin <=> UDP-glucose + Acetone cyanhydrin | EC 2.4.1.63
75. rxn02598 | leucocyanidin:NADP+ 4-oxidoreductase | NADP + Resivit <=> NADPH + H+ + Taxifolin | EC 1.1.1.219; dG'0 2.0 +/- 0.4 kcal/mol (eQuilibrator)
76. rxn02645 | S-Adenosyl-L-methionine:N6-(delta2-isopentenyl)-adenine 3-(3-amino-3-carboxypropyl)-transferase | S-Adenosyl-L-methionine + N6-Dimethylallyladenine => 5-Methylthioadenosine + Discadenine | EC 2.5.1.24
77. rxn02722 | Geissoschizine:NADP+ 4,21-oxidoreductase | NADP + Geissoschizine <=> NADPH + 4,21-Dehydrogeissoschizine | EC 1.3.1.36
78. rxn02789 | 2-Isopropylmalate hydro-lyase | 2-Isopropylmalate <=> H2O + 2-Isopropylmaleate | EC 4.2.1.33; dG'0 1.6 +/- 0.5 kcal/mol (eQuilibrator)
79. rxn02811 | 3-Isopropylmalate hydro-lyase | 3-Isopropylmalate <=> H2O + 2-Isopropylmaleate | EC 4.2.1.33; dG'0 -0.2 +/- 0.5 kcal/mol (eQuilibrator)
80. rxn02845 | 3-phosphonopyruvate carboxy-lyase | H+ + 3-Phosphonopyruvate => CO2 + Phosphonoacetaldehyde | EC 4.1.1.82
81. rxn02933 | (2S,3S)-3-hydroxy-2-methylbutanoyl-CoA:NAD+ oxidoreductase | NAD + 2-methyl-3-hydroxy-butyryl-CoA <=> NADH + H+ + 2-Methylacetoacetyl-CoA | EC 1.1.1.178, 1.1.1.35; dG'0 6.4 +/- 0.3 kcal/mol (eQuilibrator)
82. rxn02934 | (2S,3S)-3-Hydroxy-2-methylbutanoyl-CoA hydro-liase | 2-methyl-3-hydroxy-butyryl-CoA <=> H2O + Tiglyl-CoA | EC 4.2.1.17; dG'0 -0.2 +/- 0.5 kcal/mol (eQuilibrator)
83. rxn02938 | 1-(5-phospho-D-ribosyl)-5-amino-4-imidazolecarboxylate carboxy-lyase | H+ + 5'-Phosphoribosyl-4-carboxy-5-aminoimidazole <=> CO2 + AIR | EC 4.1.1.21
84. rxn02974 | R04265 | NADPH + H+ + CDP-4-dehydro-3,6-dideoxy-D-glucose <=> NADP + CDPparatose | EC 1.-.-.-, 1.1.1.342; dG'0 -2.1 +/- 0.6 kcal/mol (eQuilibrator)
85. rxn03016 | trans-5-O-(4-coumaroyl)-D-quinate,NADPH:oxygen oxidoreductase (3'-hydorxylating) | NADPH + O2 + H+ + p-Coumaroyl quinic acid => H2O + NADP + Chlorogenate | EC 1.14.13.36
86. rxn03062 | 3-Isopropylmalate:NAD+ oxidoreductase | NAD + 3-Isopropylmalate <=> NADH + H+ + 2-isopropyl-3-oxosuccinate | EC 1.1.1.85; dG'0 6.4 +/- 0.3 kcal/mol (eQuilibrator)
87. rxn03068 | (R)-2,3-Dihydroxy-3-methylbutanoate:NADP+ oxidoreductase (isomerizing) | NADP + 2,3-Dihydroxy-isovalerate <=> NADPH + H+ + 2-Oxo-3-hydroxyisovalerate | EC 1.1.1.86; dG'0 6.4 +/- 0.3 kcal/mol (eQuilibrator)
88. rxn03213 | salutaridinol:NADP+ 7-oxidoreductase | NADP + Salutaridinol <=> NADPH + H+ + Salutaridine | EC 1.1.1.248
89. rxn03403 | R04999 | H2O + Rattex => H+ + 2-Coumarinate
90. rxn03413 | leucodelphinidin:NADP+ 4-oxidoreductase | NADP + Leucodelphinidin <=> NADPH + H+ + Ampelopsin | EC 1.1.1.219; dG'0 2.0 +/- 0.4 kcal/mol (eQuilibrator)
91. rxn03435 | (R)-2,3-Dihydroxy-3-methylpentanoate:NADP+ oxidoreductase (isomerizing) | NADP + 2,3-Dihydroxy-3-methylvalerate <=> NADPH + H+ + (R)-3-Hydroxy-3-methyl-2-oxopentanoate | EC 1.1.1.86; dG'0 6.4 +/- 0.3 kcal/mol (eQuilibrator)
92. rxn03437 | (R)-2,3-Dihydroxy-3-methylpentanoate hydro-lyase | 2,3-Dihydroxy-3-methylvalerate => H2O + 3MOP | EC 4.2.1.9; dG'0 -6.8 +/- 0.4 kcal/mol (eQuilibrator)
93. rxn03473 | codeine:NADP+ oxidoreductase | NADP + Codeine <=> NADPH + H+ + Codeinone | EC 1.1.1.247
94. rxn03480 | R05131 | N-Methylpelletierine => Pelletierine
95. rxn03517 | ethanol:cytochrome c oxidoreductase | Pyrroloquinoline-quinone + Ethanol <=> Acetaldehyde + PQQH2 | EC 1.1.2.8
96. rxn03527 | S-Adenosyl-L-methionine:3'-hydroxy-N-methyl-(S)-coclaurine 4'-O-methyltransferase | S-Adenosyl-L-methionine + (S)-3'-Hydroxycoclaurine <=> S-Adenosyl-homocysteine + (S)-Norreticuline | EC 2.1.1.116
97. rxn03804 | R05515 | NADH + H+ + Streptomycin 6-phosphate <=> NAD + Dihydrostreptomycin 6-phosphate | dG'0 -6.9 +/- 0.3 kcal/mol (eQuilibrator)
98. rxn03805 | R05516 | dTDP-rhamnose <=> dTDP-L-dihydrostreptose | dG'0 0.4 +/- 0.1 kcal/mol (eQuilibrator)
99. rxn03820 | dTDP-D-desosamine:3-O-mycarosylerythronolide-B 5-O-beta-D-desosaminyltransferase | 3-O-Mycarosylerythronolide B + dTDP-alpha-D-desosamine <=> H+ + dTDP + Erythromycin D | EC 2.4.1.278; dG'0 -4.8 +/- 0.7 kcal/mol (eQuilibrator)
100. rxn03907 | CTP: 2-C-Methyl-D-erythritol 4-phosphate cytidylyltransferase | CTP + H+ + 2-C-methyl-D-erythritol4-phosphate <=> PPi + 4--cytidine5-diphospho-2-C-methyl-D-erythritol | EC 2.7.7.60; dG'0 -3.0 +/- 0.5 kcal/mol (eQuilibrator)
101. rxn03910 | 2-Phospho-4-(cytidine 5'-diphospho)-2-C-methyl-D-erythritol CMP-lyase (cyclizing) | CMP + 2-C-methyl-D-erythritol2-4-cyclodiphosphate => 2-phospho-4--cytidine5-diphospho-2-C-methyl-D-erythritol | EC 4.6.1.12
102. rxn03938 | R05668 | ATP + NAD <=> NADH + H+ + 3'-Keto-3'-deoxy-ATP | EC 1.-.-.-
103. rxn03940 | R05670 | 3'-Amino-3'-deoxy-AMP => 3'-Keto-3'-deoxy-AMP | EC 2.-.-.-
104. rxn03941 | rxn03941 | L-Tyrosine + 3'-Amino-3'-deoxy-AMP <=> H2O + N6,N6,O-Trimethylpuromycin-5'-phosphate
105. rxn03945 | R05675 | N-Acetyl-O-demethylpuromycin => N-Acetyl-O-demethylpuromycin-5'-phosphate
106. rxn03946 | R05676 | S-Adenosyl-L-methionine + N-Acetyl-O-demethylpuromycin <=> S-Adenosyl-homocysteine + H+ + N-Acetylpuromycin | EC 2.1.1.38
107. rxn03958 | 1-Deoxy-D-xylulose-5-phosphate isomeroreductase | NADP + 2-C-methyl-D-erythritol4-phosphate <=> NADPH + H+ + 1-deoxy-D-xylulose5-phosphate | EC 1.1.1.267; dG'0 7.2 +/- 0.4 kcal/mol (eQuilibrator)
108. rxn04060 | 10-deoxysarpagine:NADP+ oxidoreductase | NADP + Sarpagan-17-ol <=> NADPH + H+ + Vellosimine | EC 1.1.1.273
109. rxn04061 | 10-deoxysarpagine,NADPH:oxygen oxidoreductase (10-hydroxylating) | NADPH + O2 + 2 H+ + Sarpagan-17-ol => H2O + NADP + Sarpagine | EC 1.14.13.91
110. rxn04062 | R05829 | Geissoschizine <=> 2 H+ + Polyneuridine aldehyde
111. rxn04076 | R05844 | Dialdehyde => Strictosidine aglycone
112. rxn04077 | R05845 | Dialdehyde => H2O + 4,21-Dehydrocorynantheine aldehyde
113. rxn04090 | rxn04090 | Vinblastine => H2O + 3',4'-Anhydrovinblastine
114. rxn04091 | R05860 | Vinblastine => Vincristine
115. rxn04109 | 17-O-acetylnorajmaline:NADP+ oxidoreductase | NADP + 17-O-Acetylnorajmaline <=> NADPH + H+ + 1,2-Dihydrovomilenine | EC 1.3.1.73
116. rxn04110 | 17-O-acetylnorajmaline O-acetylhydrolase | H2O + 17-O-Acetylnorajmaline <=> Acetate + H+ + Norajmaline | EC 3.1.1.80
117. rxn04121 | R05892 | Emetine => Protoemetine
118. rxn04159 | chlorophyllide-a:NADP+ oxidoreductase | NADPH + H+ + Divinyl chlorophyllide a <=> NADP + Chlorophyllide | EC 1.3.1.75
119. rxn04162 | chlorophyllide-a:NADP+ 7,8-oxidoreductase | NADP + Divinyl chlorophyllide a <=> NADPH + H+ + Divinylprotochlorophyllide | EC 1.3.1.33
120. rxn04194 | R06321 | Cembrene => Geranylgeranyl diphosphate
121. rxn04237 | 2-hydroxy-4-isopropenylcyclohexane-1-carboxyl-CoA hydro-lyase | 2-Hydroxy-4-isopropenylcyclohexane-1-carboxyl-CoA => H2O + Perillyl-CoA | EC 4.2.1.-; dG'0 -14.5 +/- 0.7 kcal/mol (eQuilibrator)
122. rxn04387 | (2R,3S)-catechin:NADP+ 4-oxidoreductase | NADPH + H+ + Resivit => H2O + NADP + Cianidanol | EC 1.17.1.3; dG'0 -13.2 +/- 0.4 kcal/mol (eQuilibrator)
123. rxn04388 | (2R,3S)-catechin:NADP+ 4-oxidoreductase | NADPH + H+ + Leucodelphinidin => H2O + NADP + (+)-Gallocatechin | EC 1.17.1.3; dG'0 -13.2 +/- 0.4 kcal/mol (eQuilibrator)
124. rxn04440 | R06587 | Kanosamine => UDP-kanosamine
125. rxn04441 | R06588 | Kanosamine => Kanosamine 6-phosphate
126. rxn04447 | R06594 | NAD + UDP-glucose <=> NADH + H+ + UDP-3-ketoglucose | dG'0 2.9 +/- 0.6 kcal/mol (eQuilibrator)
127. rxn04451 | R06599 | Proansamycin X => 3 H+ + 34a-Deoxy-rifamycin W
128. rxn04466 | (2R,3S)-catechin:NADP+ 4-oxidoreductase | NADPH + H+ + cis-3,4-Leucopelargonidin => H2O + NADP + Afzelechin | EC 1.17.1.3; dG'0 -13.2 +/- 0.4 kcal/mol (eQuilibrator)
129. rxn04479 | R06630 | dTDP-L-vancosamine => 2 H+ + dTDP-L-4-oxovancosamine | dG'0 -11.5 +/- 0.6 kcal/mol (eQuilibrator)
130. rxn04485 | R06650 | Tetrangomycin => H2O + Tetrangulol
131. rxn04486 | R06651 | 8-O-Methyltetrangulol => Tetrangulol
132. rxn04487 | R06652 | 8-O-Methyltetrangulol => 19-Hydroxy-8-O-methyltetrangulol
133. rxn04491 | R06656 | Tetrangomycin => Rabelomycin
134. rxn04494 | R06659 | Urdamycinone B + dTDP-beta-L-rhodinose <=> H+ + dTDP + 100-1 | dG'0 -4.0 +/- 0.7 kcal/mol (eQuilibrator)
135. rxn04496 | R06661 | Urdamycinone B => 104-2
136. rxn04500 | R06665 | Urdamycinone F => H2O + Aquayamycin
137. rxn04505 | R06670 | Phenanthroviridone aglycon <=> Jadomycin B | EC 2.4.1.-
138. rxn04506 | R06671 | Kinobscurinone => Dehydrorabelomycin
139. rxn04507 | R06672 | Kinobscurinone <=> Stealthin C
140. rxn04530 | R06698 | H+ + Medermycin => Dihydrokalafungin
141. rxn04547 | S-adenosyl-L-methionine:4-demethylpremithramycinone O-methyltransferase | S-Adenosyl-L-methionine + 4-Demethylpremithramycinone <=> S-Adenosyl-homocysteine + H+ + Premithramycinone | EC 2.1.1.-
142. rxn04551 | S-adenosyl-L-methionine:premithramycin-A3' C-methyltransferase | S-Adenosyl-L-methionine => S-Adenosyl-homocysteine + H+ | EC 2.1.1.-
143. rxn04563 | R06732 | Hygrine => 1-Methylpyrrolinium
144. rxn04564 | R06733 | Hygrine <=> 2 H+ + Tropinone
145. rxn04589 | R06773 | Chlorobiocic acid + dTDP-5-dimethyl-L-lyxose => H+ + dTDP + Novclobiocin 105 | dG'0 -20.8 +/- 0.7 kcal/mol (eQuilibrator)
146. rxn04592 | R06777 | ATP + 3-Amino-4,7-dihydroxy-8-methylcoumarin + 3-Methylpyrrole-2,4-dicarboxylic acid <=> PPi + AMP + Coumeroic acid
147. rxn04803 | R06996 | Demethyl-desacetyl-rifamycin SV => H+ + Demethyl-desacetyl-rifamycin S
148. rxn04804 | R06997 | Demethyl-desacetyl-rifamycin SV => 27-O-Demethyl-rifamycin SV
149. rxn05115 | 5-carboxyamino-1-(5-phospho-D-ribosyl)imidazole carboxymutase | 5'-Phosphoribosyl-4-carboxy-5-aminoimidazole => H+ + 5-phosphoribosyl-5-carboxyaminoimidazole | EC 5.4.99.18
150. rxn05136 | p-coumaroyl-CoA:quinate hydroxycinnamoyltransferase | CoA + p-Coumaroyl quinic acid => 4-Coumaroyl-CoA + Quinate | EC 2.3.1.133
151. rxn06036 | alpha-L-arabinan arabinofuranohydrolase | H2O => L-Arabinose | EC 3.2.1.55
152. rxn06038 | (3R)-3-Hydroxyacyl-CoA:NADP+ oxidoreductase | NADP + (R)-3-Hydroxyacyl-CoA <=> NADPH + H+ + 3-Oxoacyl-CoA | EC 1.1.1.330, 1.1.1.36
153. rxn06063 | beta-D-glucosaminide glucosaminohydrolase | H2O => GLUM | EC 2.7.1.59, 3.2.1.14, 3.2.1.165, 4.1.3.3, 4.2.1.66, 5.1.3.8
154. rxn06152 | [1,4-(N-Acetyl-beta-D-glucosaminyl)]n glycanohydrolase | H2O <=> N-Acetyl-D-glucosaminide | EC 3.2.1.14
155. rxn06165 | ADP-glucose:1,4-alpha-D-glucan 4-alpha-D-glucosyltransferase | ADP => ADPglucose | EC 2.4.1.21; dG'0 -62.3 +/- 1.7 kcal/mol (dGPredictor)
156. rxn06192 | Long-chain-aldehyde:NADP+ oxidoreductase (acyl-CoA-forming) | NADP + CoA + Long-chain aldehyde <=> NADPH + Long-chain acyl-CoA | EC 1.2.1.50
157. rxn06216 | (3S)-3-Hydroxyacyl-CoA hydro-lyase | (S)-3-Hydroxyacyl-CoA <=> H2O + trans-2-Enoyl-CoA | EC 4.2.1.-, 4.2.1.134, 4.2.1.17, 4.2.1.74
158. rxn06260 | Chitosan N-acetylglucosaminohydrolase | H2O <=> D-Glucosaminide | EC 3.2.1.132
159. rxn06307 | R03078 | UDP => UDP-L-arabinose
160. rxn06335 | (S)-2-methylbutanoyl-CoA:enzyme N6-(dihydrolipoyl)lysine S-(2-methylbutanoyl)transferase | Dihydrolipoamide + 2-Methylbutyryl-CoA <=> CoA + H+ + S-(2-Methylbutanoyl)-dihydrolipoamide-E | EC 2.3.1.168
161. rxn07134 | R06644 | 9 Malonyl-CoA + Propionyl-CoA <=> 9 CoA + 9 CO2 + 3,5,7,9,11,13,15,17,19-Nonaoxo-henicosanoyl-[acp] | EC 2.3.1.-
162. rxn07154 | R06751 | ATP + L-Tyrosine <=> PPi + AMP + L-Tyrosyl-[pcp]
163. rxn07287 | Campesterol,NADPH:brassinosteroid C22alpha-hydroxylase | NADPH + O2 + H+ + Campestanol => H2O + NADP + 6-Deoxocathasterone | EC 1.14.13.-
164. rxn07298 | R07466 | Campestanol => 2 H+ + 5alpha-Campestan-3-one | dG'0 -11.3 +/- 0.6 kcal/mol (eQuilibrator)
165. rxn07301 | R07469 | Typhasterol => 2 H+ + 3-Dehydroteasterone | dG'0 -11.3 +/- 0.6 kcal/mol (eQuilibrator)
166. rxn07305 | R07473 | 6-Deoxotyphasterol => 2 H+ + 3-Dehydro-6-deoxoteasterone | dG'0 -11.3 +/- 0.6 kcal/mol (eQuilibrator)
167. rxn07306 | R07474 | O2 + 2 H+ + 6-Deoxotyphasterol => H2O + 6-Deoxocastasterone
168. rxn07312 | R07481 | S-Adenosyl-homocysteine + H+ + 24-Methylenecycloartanol => S-Adenosyl-L-methionine + Cycloartenol | EC 2.1.1.41
169. rxn07313 | R07482 | 24-Methylenecycloartanol <=> Cycloeucalenol | EC 1.14.13.72
170. rxn07323 | R07492 | 24-Methylenecholesterol => 2 H+ + 5-Dehydroepisterol | EC 1.3.1.21
171. rxn07324 | R07493 | NADPH + H+ + 24-Methylenecholesterol => NADP + Campesterol | EC 1.3.1.72; dG'0 -15.4 +/- 0.4 kcal/mol (eQuilibrator)
172. rxn07531 | R07717 | Glycitein => 6-Hydroxydaidzein
173. rxn07539 | R07725 | Anhydroglycinol => H+ + Daidzein
174. rxn07540 | R07726 | Anhydroglycinol => Coumestrol
175. rxn07873 | R08084 | NADP + beta-Citronellol <=> NADPH + H+ + (R)-(+)-Citronellal | EC 1.1.1.183, 1.1.1.71; dG'0 6.9 +/- 0.3 kcal/mol (eQuilibrator)
176. rxn07879 | 3-hydroxy-3-(4-methylpent-3-en-1-yl)glutaryl-CoA acetate-lyase (7-methyl-3-oxooct-6-enoyl-CoA-forming) | 3-Hydroxy-3-(4-methylpent-3-en-1-yl)glutaryl-CoA <=> Acetate + 7-Methyl-3-oxo-6-octenoyl-CoA | EC 4.1.3.26, 4.1.3.4; dG'0 2.1 +/- 0.4 kcal/mol (eQuilibrator)
177. rxn07882 | 3-hydroxy-5-methylhex-4-enoyl-CoA hydro-lyase | H2O + (2E)-5-Methylhexa-2,4-dienoyl-CoA <=> 3-Hydroxy-5-methylhex-4-enoyl-CoA | EC 4.2.1.-, 4.2.1.17; dG'0 -0.6 +/- 0.4 kcal/mol (eQuilibrator)
178. rxn07886 | R08097 | H2O + trans-Geranyl-CoA => CoA + H+ + Geranic acid | EC 2.8.3.-; dG'0 -7.0 +/- 0.4 kcal/mol (eQuilibrator)
179. rxn07887 | R08098 | trans-Geranyl-CoA <=> Geranoyl-CoA | EC 5.2.1.-; dG'0 0.0 +/- 0.0 kcal/mol (eQuilibrator)
180. rxn09401 | Chitin amidohydrolase | H2O + Chitin <=> Acetate + H+ + Chitosan | EC 3.5.1.41
181. rxn11519 | R08133 | 3beta,5beta-Ketodiol => 2,22-Dideoxyecdysone
182. rxn11523 | R08137 | 3beta,5beta-Ketodiol => 2 H+ + Diketol | dG'0 -11.3 +/- 0.6 kcal/mol (eQuilibrator)
183. rxn11642 | 4-hydroxy-3-polyprenylbenzoate carboxy-lyase | CO2 + 2-Polyprenylphenol <=> H+ + 4-Hydroxy-3-polyprenylbenzoate | EC 4.1.1.-
184. rxn11670 | flavan-3-ol:NADP+ oxidoreductase | 2 NADP + epi-Afzelechin <=> 2 NADPH + 2 H+ + Pelargonidin | EC 1.3.1.77
185. rxn11671 | flavan-3-ol:NADP+ oxidoreductase | 2 NADP + (-)-Epicatechin <=> 2 NADPH + 3 H+ + IdB 1027 | EC 1.3.1.77
186. rxn11672 | flavan-3-ol:NADP+ oxidoreductase | 2 NADP + (-)-Epigallocatechin <=> 2 NADPH + 3 H+ + Ephdine | EC 1.3.1.77
187. rxn11904 | R08394 | Neral => Geranyldiphosphate
188. rxn11907 | R08397 | beta-Citronellol => Geranyldiphosphate
189. rxn11911 | R08402 | Ginkgolide A => Copalyl diphosphate
190. rxn12018 | indole-3-acetaldehyde-oxime,NADPH:oxidoreductase | NADPH + O2 + H+ + L-Cysteine + Indole-3-acetaldoxime <=> 2 H2O + NADP + S-(Indolylmethylthiohydroximoyl)-L-cysteine | EC 1.14.-.-
191. rxn12061 | R08411 | L-Leucine => Isovaleric acid | dG'0 1.2 +/- 1.1 kcal/mol (Group contribution)
192. rxn12062 | R08412 | Dolichotheline => L-Histidine + Isovaleric acid
193. rxn12063 | R08413 | Pilocarpine => L-Histidine
194. rxn12064 | R08414 | 3 H+ + delta1-Piperideine-6-L-carboxylate <=> L-Pipecolate
195. rxn12065 | R08415 | 1-Indolizidinone => L-Pipecolate
196. rxn12067 | R08417 | 1-Indolizidinone => Slaframine
197. rxn12074 | R08424 | Lobeline => 2 H+ + Lobelanine | dG'0 -7.2 +/- 0.5 kcal/mol (eQuilibrator)
198. rxn12075 | R08425 | N-Methylpelletierine <=> 2 H+ + Pseudopelletierine
199. rxn12077 | R08427 | Cuskhygrine => 1-Methylpyrrolinium
200. rxn12083 | R08436 | Norbelladine => Tyramine + Protocatechualdehyde
201. rxn12084 | R08437 | Norbelladine <=> 2 H+ + 4'-O-Methylnorbelladine | EC 2.1.1.-
202. rxn12093 | R08447 | (S)-Autumnaline => Dopamine + 4-hydroxydihydrocinnamaldehyde
203. rxn12094 | R08448 | (S)-Autumnaline <=> 2 H+ + Isoandrocymbine
204. rxn12103 | R08457 | Papaverine => N-Norreticuline
205. rxn12116 | R08471 | Acronine => 1,3-Dihydroxy-N-methylacridone
206. rxn12117 | R08472 | Rutacridone => 1,3-Dihydroxy-N-methylacridone
207. rxn12131 | R08487 | Strictosamide => Strictosidine
208. rxn12132 | R08488 | Strictosamide => Pumiloside
209. rxn12134 | R08490 | Camptothecin => Deoxypumiloside
210. rxn12138 | Strychnine synthesis | Strychnine => Strictosidine
211. rxn12143 | R08500 | Gentiopicrin => Secologanin
212. rxn12144 | R08501 | beta-Skytanthine => Geraniol
213. rxn12145 | R08502 | Actinidine => Geraniol
214. rxn14022 | carboxyphosphonopyruvate carboxy-lyase | CO2 + (Hydroxyphosphinyl)pyruvate => H+ + Carboxyphosphonopyruvate | EC 2.7.8.23
215. rxn14165 | L-valine,NADPH:oxygen oxidoreductase (N-hydroxylating, decarboxylating) | 2 NADPH + 2 O2 + 2 H+ + L-Valine => 3 H2O + 2 NADP + CO2 + Isobutyraldehyde oxime | EC 1.14.13.118
216. rxn14188 | side chain-elongation | L-Phenylalanine <=> L-Homophenylalanine
217. rxn14189 | ATP:1D-1-guanidino-3-amino-1,3-dideoxy-scyllo-inositol 6-phosphotransferase | ATP + 1D-1-Guanidino-3-amino-1,3-dideoxy-scyllo-inositol <=> ADP + N1-Amidinostreptamine 6-phosphate | EC 2.7.1.-
218. rxn14196 | propanoyl-CoA:(2S)-methylmalonyl-CoA malonyltransferase (cyclizing) | 6 NADPH + 12 H+ + Propionyl-CoA + 6 Methylmalonyl-CoA => H2O + 6 NADP + 7 CoA + 6 CO2 + 6-Deoxyerythronolide B | EC 2.3.1.94
219. rxn14223 | dopaxanthin:oxygen oxidoreductase | O2 + 2 Dopaxanthin => 2 H2O + 2 Dopaxanthin quinone | EC 1.10.3.-
220. rxn14350 | propanoyl-CoA:(2S)-methylmalonyl-CoA malonyltransferase (cyclizing) | 6 NADPH + 12 H+ + Propionyl-CoA + 6 D-methylmalonyl-CoA => H2O + 6 NADP + 7 CoA + 6 CO2 + 6-Deoxyerythronolide B | EC 2.3.1.94
221. rxn14376 | L-leucine,NADPH:oxygen oxidoreductase (N-hydroxylating, decarboxylating) | 2 NADPH + 2 O2 + 2 H+ + L-Leucine => 3 H2O + 2 NADP + CO2 + 3-Methylbutyraldehyde oxime | EC 1.14.13.-
222. rxn14385 | 2-polyprenylphenol,NADPH:oxygen oxidoreductase (6-hydroxylating) | NADPH + O2 + H+ + 2-Polyprenylphenol <=> H2O + NADP + 3-Polyprenylcatechol
223. rxn15005 | chitobiose N-acetylglucosaminohydrolase | H2O + Chitobiose => 2 N-Acetyl-beta-D-glucosamine | EC 3.2.1.52; dG'0 -3.1 +/- 0.5 kcal/mol (eQuilibrator)
224. rxn15056 | Isocitrate:NAD+ oxidoreductase (decarboxylating) | NAD + D-threo-Isocitric acid <=> NADH + CO2 + 2-Oxoglutarate | EC 1.1.1.286, 1.1.1.41
225. rxn15057 | Isocitrate:NAD+ oxidoreductase (decarboxylating) | NAD + D-erythro-Isocitric acid <=> NADH + CO2 + 2-Oxoglutarate | EC 1.1.1.286
226. rxn15120 | ATP:D-galactose 1-phosphotransferase | ATP + beta D-Galactose <=> ADP + H+ + D-Galactose 1-phosphate | EC 2.7.1.6; dG'0 -1.9 +/- 0.0 kcal/mol (openTECR)
227. rxn15121 | ATP:D-galactose 1-phosphotransferase | ATP + alpha-D-Galactose <=> ADP + H+ + D-Galactose 1-phosphate | EC 2.7.1.6; dG'0 -1.9 +/- 0.0 kcal/mol (openTECR)
228. rxn15246 | alpha-L-arabinan arabinofuranohydrolase | H2O => beta-L-Arabinose | EC 3.2.1.55
229. rxn15247 | alpha-L-arabinan arabinofuranohydrolase | H2O => alpha-L-Arabinose | EC 3.2.1.55
230. rxn15270 | D-mannose-6-phosphate aldose-ketose-isomerase | D-mannose-6-phosphate <=> beta-D-Fructose 6-phosphate | EC 5.3.1.8; dG'0 0.7 +/- 0.3 kcal/mol (openTECR)
231. rxn15278 | Isocitrate:NADP+ oxidoreductase | NADP + D-threo-Isocitric acid <=> NADPH + H+ + Oxalosuccinate | EC 1.1.1.-, 1.1.1.42; dG'0 6.4 +/- 0.3 kcal/mol (eQuilibrator)
232. rxn15279 | Isocitrate:NADP+ oxidoreductase | NADP + D-erythro-Isocitric acid <=> NADPH + H+ + Oxalosuccinate | EC 1.1.1.42; dG'0 6.4 +/- 0.3 kcal/mol (eQuilibrator)